NIN (ninein)
Homo sapiens, PhosphoSitePlus regulatory sites

Protein type: Cytoskeletal; Microtubule-binding
UniProt: Q8N4C6

Modified sites with a known effect (2):
- K1641 sumoylation: EQEKFNLkEELERCK | function: intracellular localization | PMID 16154161
- K1680 sumoylation: QQENHLLkDELEKMK | function: intracellular localization | PMID 16154161
